Organism: Homo sapiens
Category: Metabolite Pathway / Drug Action

Compounds and other labels in the diagram:
Zopiclone

Pathway: Zopiclone Drug Metabolism Action Pathway (SMP0143617, PW145285)